Text mining of the figure suggests these Homo sapiens genes: GRB2, EGFR, MTOR, S100B, RAC1, APC, CTNNB1, CDH1, CDC42, IQGAP1

Caption: Cellular signaling through pre-organized and inter-connected nanocluster assemblies with gel-like properties. Examples of clusters illustrate Ras activation and scaffolding proteins, such as IQ motif containing GTPase activating protein 1 (IQGAP1). Ras is a small GTPase that is related to numerous cellular functions, including cell proliferation, apoptosis, migration, fate specification, and differentiation. A key Ras effector pathway is the mitogen-activated protein kinase (MAPK) pathway, i.e. Raf/MAPK kinase/extracellular signal-regulated kinase (Raf/MEK/ERK) pathway. Ras is normally activated in response to the binding of extracellular ligands, such as epidermal growth factor (EGF), to a receptor tyrosine kinase (RTK), e.g. epidermal growth factor receptor (EGFR). The signal triggered by EGF binding to the extracellular domain of EGFR is transmitted through the transmembrane domain resulting in EGFR dimerization and activation. Signalling proceeds through SHC-transforming protein 1 (SHC), growth factor receptor-bound protein 2 (Grb2) and son of sevenless (SOS), the Ras guanine nucleotide exchange factor (GEF). GEF exchanges GDP by GTP, activating Ras. Active, GTP-loaded Ras dimerizes and binds Raf, thereby promoting Raf dimerization and activation. Active Raf dimer phosphorylates and activates MEK, which induces ERK activation. Ras activates a number of signalling pathways. Ras in the active GTP-bound state regulates phosphatidylinositol 3-kinase (PI3K) pathway. PI3K is a heterodimer containing a regulatory (p85) and catalytic (p110) subunits. RTKs recruit the p85 subunit of PI3K. Ras activates p110 independently of p85. PI3K phosphorylates phosphatidylinositol-4,5-bisphosphate (PIP2) to phosphatidylinositol-3,4,5-trisphosphate (PIP3), which recruits phosphoinositide-dependent kinase-1 (PDK1) and phosphorylates a serine/threonine kinase, Akt (also known as PKB, protein kinase B) in the plasma membrane. This further induces the activation of mammalian target of rapamycin (mTOR) complex, one of the major pathways leading to cell growth. A scaffolding protein, IQGAP1, a large multi-domain protein binds to tens of partners and regulates the function of numerous proteins. Over 90 proteins have been reported to associate with IQGAP1, directly or as part of a larger complex. These include cytoskeleton proteins actin and myosin, as well as other proteins, which are also partners of IQGAP1. Actin is a scaffolding protein too with many partners and also anchors to the membrane such as Ras and Raf. As figure shows, IQGAP1 is a scaffold in the MEK/ERK cascade and binds to many proteins including Raf, calmodulin, and S100 calcium binding protein B (S100). Multivalent membrane-anchored proteins and intracellular multiproteins form gel-like complexes in a network with transient connections. Abbreviations used in the figure are: APC, adenomatous polyposis coli; Cdc45, cell division control protein 42 homolog; Clip-170, cytoplasmic linker protein-170; Rac1, Ras-related C3 botulinum toxin substrate 1.
Paper: Dynamic multiprotein assemblies shape the spatial structure of cell signaling. Ruth Nussinov, et al. Prog Biophys Mol Biol. ;116(0):158-164. PMC4250281, F1
Pathway figure: Cellular signaling through pre-organized and inter-connected nanocluster assemblies with gel-like properties
